Sterigmatocystin/Aflatoxin biosynthesis in an organism that the file does not name
Subsystem of OptFlux repository model iWV1314, a genome-scale metabolic model of an organism that the file does not name. It holds 45 reactions and 25 genes.

1. Fatty acid synthase (r1814)
   oxygen + 9 malonyl-CoA_C24H38N7O19P3S + acetyl-CoA_C23H38N7O17P3S => norsolorinic acid  (cytosol)
   Genes: AO090026000012

2. Norsolorinic acid reductase (r1817), EC 1.1.1.-
   norsolorinic acid + NADPH_C21H30N7O17P3 => averantin + NADP(+)_C21H28N7O17P3  (cytosol)
   Genes: AO090026000011

3. cytochrome P450 monooxygenase (r1821), EC 1.14.-.-
   averantin + oxygen + NADPH_C21H30N7O17P3 => 5-hydroxyaverantin + H2O_H2O + NADP(+)_C21H28N7O17P3  (cytosol)
   Genes: ZY006677

4. Sterigmatocystin biosynthesis lipase/esterase STCI (r1826)
   H2O_H2O + versiconal hemiacetal acetate => versiconal + S-adenosyl-L-methionine_C15H22N6O5S  (cytosol)
   Genes: AO090026000017

5. Demethylsterigmatocystin 6-O-methyltransferase (r1838), EC 2.1.1.110
   S-adenosyl-L-methionine_C15H22N6O5S + dihydrosterigmatocystin => dihydro-O-methylsterigmatocystin + S-adenosyl-L-homocysteine_C14H20N6O5S  (cytosol)
   Genes: AO090026000025

6. O-Methylsterigmatocystin oxidoreductase (r1850), EC 1.14.1.-
   oxygen + dihydro-O-methylsterigmatocystin + NADPH_C21H30N7O17P3 => H2O_H2O + aflatoxin B2 + NADP(+)_C21H28N7O17P3  (cytosol)
   Genes: AO090026000014

7. O-Methylsterigmatocystin oxidoreductase (r1857), EC 1.14.1.-
   oxygen + dihydro-O-methylsterigmatocystin + NADPH_C21H30N7O17P3 => H2O_H2O + aflatoxin G2_C17H14O7 + NADP(+)_C21H28N7O17P3  (cytosol)
   Genes: AO090026000023

8. O-Methylsterigmatocystin oxidoreductase (r1858), EC 1.14.1.-
   oxygen + dihydro-O-methylsterigmatocystin + NADPH_C21H30N7O17P3 => H2O_H2O + aflatoxin G2_C17H14O7 + NADP(+)_C21H28N7O17P3  (cytosol)
   Genes: AO090005000070

9. O-Methylsterigmatocystin oxidoreductase (r1855), EC 1.14.1.-
   oxygen + dihydro-O-methylsterigmatocystin + NADPH_C21H30N7O17P3 => H2O_H2O + aflatoxin G2_C17H14O7 + NADP(+)_C21H28N7O17P3  (cytosol)
   Genes: AO090026000014

10. O-Methylsterigmatocystin oxidoreductase (r1856), EC 1.14.1.-
   oxygen + dihydro-O-methylsterigmatocystin + NADPH_C21H30N7O17P3 => H2O_H2O + aflatoxin G2_C17H14O7 + NADP(+)_C21H28N7O17P3  (cytosol)
   Genes: AO090026000015

11. O-Methylsterigmatocystin oxidoreductase (r1853), EC 1.14.1.-
   oxygen + dihydro-O-methylsterigmatocystin + NADPH_C21H30N7O17P3 => H2O_H2O + aflatoxin B2 + NADP(+)_C21H28N7O17P3  (cytosol)
   Genes: AO090005000070

12. O-Methylsterigmatocystin oxidoreductase (r1854), EC 1.14.1.-
   oxygen + dihydro-O-methylsterigmatocystin + NADPH_C21H30N7O17P3 => H2O_H2O + aflatoxin G2_C17H14O7 + NADP(+)_C21H28N7O17P3  (cytosol)
   Genes: AO090026000027

13. O-Methylsterigmatocystin oxidoreductase (r1851), EC 1.14.1.-
   oxygen + dihydro-O-methylsterigmatocystin + NADPH_C21H30N7O17P3 => H2O_H2O + aflatoxin B2 + NADP(+)_C21H28N7O17P3  (cytosol)
   Genes: AO090026000015

14. O-Methylsterigmatocystin oxidoreductase (r1852), EC 1.14.1.-
   oxygen + dihydro-O-methylsterigmatocystin + NADPH_C21H30N7O17P3 => H2O_H2O + aflatoxin B2 + NADP(+)_C21H28N7O17P3  (cytosol)
   Genes: AO090026000023

15. O-Methylsterigmatocystin oxidoreductase (r1849), EC 1.14.1.-
   oxygen + dihydro-O-methylsterigmatocystin + NADPH_C21H30N7O17P3 => H2O_H2O + aflatoxin B2 + NADP(+)_C21H28N7O17P3  (cytosol)
   Genes: AO090026000027

16. Demethylsterigmatocystin 6-O-methyltransferase (r1837), EC 2.1.1.110
   S-adenosyl-L-methionine_C15H22N6O5S + dihydrosterigmatocystin => dihydro-O-methylsterigmatocystin + S-adenosyl-L-homocysteine_C14H20N6O5S  (cytosol)
   Genes: AO090026000026

17. Demethylsterigmatocystin 6-O-methyltransferase (r1835), EC 2.1.1.110
   sterigmatocystin_C18H12O6 + S-adenosyl-L-methionine_C15H22N6O5S => 7-O-methylsterigmatocystin_C19H14O6 + S-adenosyl-L-homocysteine_C14H20N6O5S  (cytosol)
   Genes: AO090026000026

18. O-Methylsterigmatocystin oxidoreductase (r1848), EC 1.14.1.-
   oxygen + 7-O-methylsterigmatocystin_C19H14O6 + NADPH_C21H30N7O17P3 => H2O_H2O + aflatoxin G1_C17H14O7 + NADP(+)_C21H28N7O17P3  (cytosol)
   Genes: AO090005000070

19. O-Methylsterigmatocystin oxidoreductase (r1840), EC 1.14.1.-
   oxygen + 7-O-methylsterigmatocystin_C19H14O6 + NADPH_C21H30N7O17P3 => H2O_H2O + aflatoxin B1_C17H12O6 + NADP(+)_C21H28N7O17P3  (cytosol)
   Genes: AO090026000014

20. O-Methylsterigmatocystin oxidoreductase (r1841), EC 1.14.1.-
   oxygen + 7-O-methylsterigmatocystin_C19H14O6 + NADPH_C21H30N7O17P3 => H2O_H2O + aflatoxin B1_C17H12O6 + NADP(+)_C21H28N7O17P3  (cytosol)
   Genes: AO090026000015

21. O-Methylsterigmatocystin oxidoreductase (r1842), EC 1.14.1.-
   oxygen + 7-O-methylsterigmatocystin_C19H14O6 + NADPH_C21H30N7O17P3 => H2O_H2O + aflatoxin B1_C17H12O6 + NADP(+)_C21H28N7O17P3  (cytosol)
   Genes: AO090026000023

22. O-Methylsterigmatocystin oxidoreductase (r1843), EC 1.14.1.-
   oxygen + 7-O-methylsterigmatocystin_C19H14O6 + NADPH_C21H30N7O17P3 => H2O_H2O + aflatoxin B1_C17H12O6 + NADP(+)_C21H28N7O17P3  (cytosol)
   Genes: AO090005000070

23. O-Methylsterigmatocystin oxidoreductase (r1844), EC 1.14.1.-
   oxygen + 7-O-methylsterigmatocystin_C19H14O6 + NADPH_C21H30N7O17P3 => H2O_H2O + aflatoxin G1_C17H14O7 + NADP(+)_C21H28N7O17P3  (cytosol)
   Genes: AO090026000027

24. O-Methylsterigmatocystin oxidoreductase (r1845), EC 1.14.1.-
   oxygen + 7-O-methylsterigmatocystin_C19H14O6 + NADPH_C21H30N7O17P3 => H2O_H2O + aflatoxin G1_C17H14O7 + NADP(+)_C21H28N7O17P3  (cytosol)
   Genes: AO090026000014

25. O-Methylsterigmatocystin oxidoreductase (r1846), EC 1.14.1.-
   oxygen + 7-O-methylsterigmatocystin_C19H14O6 + NADPH_C21H30N7O17P3 => H2O_H2O + aflatoxin G1_C17H14O7 + NADP(+)_C21H28N7O17P3  (cytosol)
   Genes: AO090026000015

26. O-Methylsterigmatocystin oxidoreductase (r1847), EC 1.14.1.-
   oxygen + 7-O-methylsterigmatocystin_C19H14O6 + NADPH_C21H30N7O17P3 => H2O_H2O + aflatoxin G1_C17H14O7 + NADP(+)_C21H28N7O17P3  (cytosol)
   Genes: AO090026000023

27. O-Methylsterigmatocystin oxidoreductase (r1839), EC 1.14.1.-
   oxygen + 7-O-methylsterigmatocystin_C19H14O6 + NADPH_C21H30N7O17P3 => H2O_H2O + aflatoxin B1_C17H12O6 + NADP(+)_C21H28N7O17P3  (cytosol)
   Genes: AO090026000027

28. Demethylsterigmatocystin 6-O-methyltransferase (r1836), EC 2.1.1.110
   sterigmatocystin_C18H12O6 + S-adenosyl-L-methionine_C15H22N6O5S => 7-O-methylsterigmatocystin_C19H14O6 + S-adenosyl-L-homocysteine_C14H20N6O5S  (cytosol)
   Genes: AO090026000025

29. Demethylsterigmatocystin 6-O-methyltransferase (r1833), EC 2.1.1.109
   6-demethylsterigmatocystin_C17H10O6 + S-adenosyl-L-methionine_C15H22N6O5S => sterigmatocystin_C18H12O6 + S-adenosyl-L-homocysteine_C14H20N6O5S  (cytosol)
   Genes: AO090001000024

30. Demethylsterigmatocystin 6-O-methyltransferase (r1834), EC 2.1.1.109
   dihydrodemethylsterigmatocystin + S-adenosyl-L-methionine_C15H22N6O5S => S-adenosyl-L-homocysteine_C14H20N6O5S + dihydrosterigmatocystin  (cytosol)
   Genes: AO090001000024

31. Short-chain alcohol dehydrogenases (r1824)
   5-hydroxyaverantin + NAD(+)_C21H27N7O14P2 + S-adenosyl-L-methionine_C15H22N6O5S => NADH_C21H29N7O14P2 + averufin  (cytosol)
   Genes: AO090026000016

32. Sterigmatocystin biosynthesis protein stcO (r1825)
   oxygen + averufin => H2O_H2O + versiconal hemiacetal acetate  (cytosol)
   Genes: AO090026000024

33. Versicolorin B synthase (r1827)
   versiconal => H2O_H2O + versicolorin B  (cytosol)
   Genes: AO090026000028

34. 1,3,6,8-tetrahydroxynaphthalene reductase (r1831), EC 1.1.-.-
   versicolorin B + NADPH_C21H30N7O17P3 => H2O_H2O + dihydrodemethylsterigmatocystin + NADP(+)_C21H28N7O17P3  (cytosol)
   Genes: AO090026000019

35. Sterigmatocystin biosynthesis P450 monooxygenase (r1832), EC 1.1.-.-
   versicolorin B + NADPH_C21H30N7O17P3 => H2O_H2O + dihydrodemethylsterigmatocystin + NADP(+)_C21H28N7O17P3  (cytosol)
   Genes: AO090026000022

36. Sterigmatocystin biosynthesis P450 monooxygenase (r1828)
   versicolorin B + NAD(+)_C21H27N7O14P2 => versicolorin A + NADH_C21H29N7O14P2  (cytosol)
   Genes: AO090026000029

37. Sterigmatocystin biosynthesis P450 monooxygenase (r1830), EC 1.1.-.-
   versicolorin A + NADPH_C21H30N7O17P3 => H2O_H2O + 6-demethylsterigmatocystin_C17H10O6 + NADP(+)_C21H28N7O17P3  (cytosol)
   Genes: AO090026000022

38. 1,3,6,8-tetrahydroxynaphthalene reductase (r1829), EC 1.1.-.-
   versicolorin A + NADPH_C21H30N7O17P3 => H2O_H2O + 6-demethylsterigmatocystin_C17H10O6 + NADP(+)_C21H28N7O17P3  (cytosol)
   Genes: AO090026000019

39. cytochrome P450 monooxygenase (r1820), EC 1.14.-.-
   averantin + oxygen + NADPH_C21H30N7O17P3 => 5-hydroxyaverantin + H2O_H2O + NADP(+)_C21H28N7O17P3  (cytosol)
   Genes: AO090026000021

40. Sterigmatocystin biosynthesis P450 monooxygenase (r1823), EC 1.14.-.-
   averantin + oxygen + NADPH_C21H30N7O17P3 => 5-hydroxyaverantin + H2O_H2O + NADP(+)_C21H28N7O17P3  (cytosol)
   Genes: AO090026000020

41. Sterigmatocystin biosynthesis monooxygenase (r1822), EC 1.14.-.-
   averantin + oxygen + NADPH_C21H30N7O17P3 => 5-hydroxyaverantin + H2O_H2O + NADP(+)_C21H28N7O17P3  (cytosol)
   Genes: AO090026000030

42. Norsolorinic acid reductase (r1818), EC 1.1.1.-
   norsolorinic acid + NADPH_C21H30N7O17P3 => averantin + NADP(+)_C21H28N7O17P3  (cytosol)
   Genes: AO090026000018

43. Norsolorinic acid reductase (r1819), EC 1.1.1.-
   norsolorinic acid + NADPH_C21H30N7O17P3 => averantin + NADP(+)_C21H28N7O17P3  (cytosol)
   Genes: AO090026000010

44. Fatty acid synthase (r1815)
   oxygen + 9 malonyl-CoA_C24H38N7O19P3S + acetyl-CoA_C23H38N7O17P3S => norsolorinic acid  (cytosol)
   Genes: AO090026000013

45. Polyketide syntase (r1816)
   oxygen + 9 malonyl-CoA_C24H38N7O19P3S + acetyl-CoA_C23H38N7O17P3S => norsolorinic acid  (cytosol)
   Genes: AO090026000009